PTPRF: innate immunity interactions
Curated in InnateDB. Organism: Homo sapiens.

- CDH1 physically interacts with PTPRF (physical interaction). coimmunoprecipitation, epithelial cell, breast adenocarcinoma cell line, PMID 10187801
- CTNNB1 physically interacts with PTPRF (physical interaction). coimmunoprecipitation, melanoma cell line, PMID 11245482; coimmunoprecipitation, epithelial cell, breast adenocarcinoma cell line, PMID 10187801; gst pull down, kidney cell line, PMID 10187801; pull down, PMID 9245795
- JUP physically interacts with PTPRF (physical interaction). coimmunoprecipitation, epithelial cell, breast adenocarcinoma cell line, PMID 10187801; gst pull down, kidney cell line, PMID 10187801; pull down, PMID 9245795
- Phosphorylation of CTNNB1 by PTPRF (phosphorylation; PTPRF as enzyme, CTNNB1 as enzyme target). gst pull down, kidney cell line, PMID 10187801